Organism: Homo sapiens

Receptors in cell-cell communication lists:
- SCARF1 (Scavenger receptor class F member 1): listed by CellTalkDB, Cellinker (via LIANA), ConnectomeDB2025, EMBRACE (via LIANA), HPMR (via LIANA), LIANA consensus, LRdb, NicheNet v1, NicheNet v2, OmniPath ligrecextra, Ramilowski 2015, Raredon 2019, connectomeDB2020, iTALK; secreted ligand; inferred from the human pair; literature supported; stimulation; Intracellular trafficking; PMID 15371419
- LRP1 (Prolow-density lipoprotein receptor-related protein 1): listed by CellTalkDB, Cellinker (via LIANA), ConnectomeDB2025, EMBRACE (via LIANA), LIANA consensus, LRdb, NicheNet v1, NicheNet v2, OmniPath ligrecextra, Ramilowski 2015, connectomeDB2020, iTALK; secreted ligand; inferred from the human pair; literature supported; predicted; PMID 14980518, 22045000, 12821648, 16239148, 22234309, 11560994
- ITGA3 (Integrin alpha-3): listed by CellTalkDB, EMBRACE (via LIANA), ICELLNET v2, LIANA consensus, LRdb, NicheNet v1, NicheNet v2, OmniPath ligrecextra, Ramilowski 2015, connectomeDB2020, iTALK; Cell adhesion; secreted ligand; literature supported; predicted; PMID 8006073, 11327697, 1911778
- TSHR (Thyrotropin receptor): listed by Baccin 2019 (via LIANA), CellTalkDB, EMBRACE (via LIANA), LIANA consensus, LRdb, NicheNet v1, NicheNet v2, OmniPath ligrecextra, Ramilowski 2015, connectomeDB2020, iTALK; secreted ligand; literature supported; predicted; PMID 12383251, 16189514
- ITGAV (Integrin alpha-V): listed by CellTalkDB, EMBRACE (via LIANA), LIANA consensus, LRdb, NicheNet v1, NicheNet v2, OmniPath ligrecextra, Ramilowski 2015, connectomeDB2020, iTALK; secreted ligand; literature supported; predicted; PMID 12196561
- MTNR1A (Melatonin receptor type 1A): listed by Baccin 2019 (via LIANA), CellTalkDB, LIANA consensus, LRdb, NicheNet v1, NicheNet v2, OmniPath ligrecextra, Ramilowski 2015, connectomeDB2020, iTALK; secreted ligand; literature supported; predicted; PMID 17215244, 28298427, 17145710, 26514267
- ITGA2B (Integrin alpha-IIb): listed by CellTalkDB, EMBRACE (via LIANA), LIANA consensus, LRdb, NicheNet v1, NicheNet v2, OmniPath ligrecextra, Ramilowski 2015, iTALK; literature supported; predicted; PMID 14985176
- HLA-F (HLA class I histocompatibility antigen, alpha chain F): listed by CellTalkDB, LRdb, OmniPath ligrecextra, Ramilowski 2015, iTALK; putative; PMID 32196115
- MPL (Thrombopoietin receptor): listed by CellTalkDB, Cellinker (via LIANA), LIANA consensus, NicheNet v2; PMID 32462673
- CD40 (Tumor necrosis factor receptor superfamily member 5): listed by NicheNet v1; predicted
- CD44 (CD44 antigen): listed by NicheNet v1; predicted
- EGFR (Epidermal growth factor receptor): listed by NicheNet v1; predicted
- FAS (Tumor necrosis factor receptor superfamily member 6): listed by NicheNet v1; predicted
- HMMR (Hyaluronan mediated motility receptor): listed by NicheNet v1; predicted
- IL7R (Interleukin-7 receptor subunit alpha): listed by NicheNet v1; predicted
- ITGA5 (Integrin alpha-5): listed by NicheNet v1; predicted
- LGR4 (Leucine-rich repeat-containing G protein-coupled receptor 4): listed by NicheNet v1; predicted
- LRP5 (Low-density lipoprotein receptor-related protein 5): listed by NicheNet v1; predicted
- MYLK (Myosin light chain kinase, smooth muscle): listed by NicheNet v1; predicted
- NCSTN (Nicastrin): listed by NicheNet v1; predicted
- NTRK1 (High affinity nerve growth factor receptor): listed by NicheNet v1; predicted
- TAP1 (Antigen peptide transporter 1): listed by NicheNet v2
- TAP2 (Antigen peptide transporter 2): listed by NicheNet v2

Ligand: CALR
Protein name: Calreticulin